MNXR111478: R07895

Reaction: acetyl-CoA (MNXM1104266) + OPC4-CoA (MNXM738494) = CoA (MNXM727276) + 3-Oxo-OPC6-CoA (MNXM731112)
Mass and charge balanced.
EC numbers: 2.3.1.16 (acetyl-CoA C-acyltransferase)

The same reaction in each source database:
- KEGG R07895: OPC4-CoA + Acetyl-CoA <=> CoA + 3-Oxo-OPC6-CoA
- MetaCyc RXN-10700: 3-oxo-2-(cis-2'-pentenyl)-cyclopentane-1-butanoyl-CoA + acetyl-CoA <= 3-oxo-2-(cis-2'-pentenyl)-cyclopentane-1-(3-oxohexanoyl)-CoA + coenzyme A
- ModelSEED rxn07685 (R07895): Acetyl-CoA + OPC4-CoA = CoA + 3-Oxo-OPC6-CoA
- ModelSEED rxn21063 (RXN-10700.c): CoA + OPC6-3-ketoacyl-CoA = Acetyl-CoA + OPC4-CoA
- ModelSEED rxn28156 (RXN-10700.m): CoA + OPC6-3-ketoacyl-CoA = Acetyl-CoA + OPC4-CoA
- ModelSEED rxn28157 (RXN-10700.x): CoA + OPC6-3-ketoacyl-CoA = Acetyl-CoA + OPC4-CoA
- ModelSEED rxn38301 (RXN-10700.e): CoA + OPC6-3-ketoacyl-CoA = Acetyl-CoA + OPC4-CoA
